CaMK2D
Mus musculus, iPTMnet

Note: the organism is that of the substrates

Substrates (phosphorylation sites) (1):
- Ryr2 (ryanodine receptor 2, cardiac): S2807 (UniProt); S2813 (UniProt); PMID 20431056, 21098440
